MNXR136763: reaction in the MetaNetX namespace

Reaction: NADH + H(+) + 13(1)-Hydroxy-Mg-protoporphyrin IX 13-monomethyl ester = Mg-Protoporphyrin IX 13-monomethyl ester + NAD(+) + H2O
Mass and charge balanced.
Compounds:
- NADH (MNXM10; chebi:57945), C21H27N7O14P2, charge -2, SMILES NC(=O)C1=CN([C@@H]2O[C@H](COP(=O)([O-])OP(=O)([O-])OC[C@H]3O[C@@H](N4C=NC5=C4N=CN=C5N)[C@H](O)[C@@H]3O)[C@@H](O)[C@H]2O)C=CC1
- H(+) (MNXM1; mnx:PROTON), H, charge 1, SMILES [H+]
- 13(1)-Hydroxy-Mg-protoporphyrin IX 13-monomethyl ester (MNXM90591; seedM:cpd08629), C35H33MgN4O5, charge -1, SMILES C=CC1=C(C)C2=N/C1=C\C1=C(C)C(C(O)CC(=O)OC)=C3/C=C4\N=C(/C=C5/C(C)=C(C=C)/C(=C/2)N5[Mg]N13)C(C)=C4CCC(=O)[O-]
- Mg-Protoporphyrin IX 13-monomethyl ester (MNXM741291; seedM:cpd02762), C35H33MgN4O4, charge -1, SMILES C=CC1=C(C)C2=N/C1=C\C1=C(C)C(CCC(=O)OC)=C3/C=C4\N=C(/C=C5/C(C)=C(C=C)/C(=C/2)N5[Mg]N13)C(C)=C4CCC(=O)[O-]
- NAD(+) (MNXM8; chebi:57540), C21H26N7O14P2, charge -1, SMILES NC(=O)C1=CC=C[N+]([C@@H]2O[C@H](COP(=O)([O-])OP(=O)([O-])OC[C@H]3O[C@@H](N4C=NC5=C4N=CN=C5N)[C@H](O)[C@@H]3O)[C@@H](O)[C@H]2O)=C1
- H2O (WATER; mnx:WATER), H2O, charge 0, SMILES [H]O[H]

The same reaction in each source database:
- ModelSEED rxn11940: H2O + NAD + Mg-Protoporphyrin IX 13-monomethyl ester = NADH + H+ + 13(1)-Hydroxy-Mg-protoporphyrin IX 13-monomethyl ester
